drospirenone
Homo sapiens, Comparative Toxicogenomics Database, MeSH C035144

Drospirenone results in decreased activity of protein:
- ABCB11 (PMID 23956101)

Drospirenone affects the localization of protein:
- AR (PMID 28478275)

Drospirenone binds to protein:
- PGR (PMID 14667981)

Interactions in context:
- drospirenone binds to and results in increased activity of AR protein (PMID 28478275)
- [Ethinyl Estradiol co-treated with drospirenone] results in decreased activity of CYP17A1 protein (PMID 17418832)
- drospirenone inhibits the reaction [HSD11B1 protein results in increased reduction of 4-(N-methyl-N-nitrosamino)-1-(3-pyridyl)-1-butanone] (PMID 28257955)
- [Ethinyl Estradiol co-treated with drospirenone] results in increased expression of HSPD1 mRNA (PMID 19631796)
- [Ethinyl Estradiol co-treated with drospirenone] results in decreased expression of NOS2 mRNA (PMID 19631796)
- [Ethinyl Estradiol co-treated with drospirenone] results in increased expression of SERPINA6 protein (PMID 11245553)
- [Ethinyl Estradiol co-treated with drospirenone] results in increased expression of SHBG protein (PMID 11245553)

Effects on cell and tissue processes:
- Cyproterone Acetate affects the reaction [drospirenone results in increased renal sodium excretion], in Plasma (PMID 1890155)
- drospirenone results in increased renal sodium excretion, in Plasma (PMID 1890155)
